Ortholog: DnaJ homolog subfamily C member 5
KEGG ortholog K09525
Symbol: DNAJC5

Pathways
* Protein processing in endoplasmic reticulum (map04141)

Diseases
* Neuronal ceroid lipofuscinosis (H00149)
* Kufs disease (H02276)

Functional classification
* KEGG Orthology (KO) > Brite Hierarchies > Protein families: genetic information processing > Chaperones and folding catalysts
* Chaperones and folding catalysts > Heat shock proteins > HSP40 / DNAJ

Genes in model organisms
* Homo sapiens (human): DNAJC5G, DNAJC5, DNAJC5B
* Mus musculus (house mouse): Dnajc5, Dnajc5g, Dnajc5b
* Drosophila melanogaster (fruit fly): Csp
* Caenorhabditis elegans (nematode): dnj-14
* Rattus norvegicus (rat): Dnajc5g, Dnajc5b, Dnajc5
* Danio rerio (zebrafish): dnajc5ga, dnajc5aa, dnajc5gb, dnajc5b, dnajc5ab

References
* Zinsmaier KE et al. A cysteine-string protein is expressed in retina and brain of Drosophila. J Neurogenet 7:15-29 (1990) PMID:2129171
* Eberle KK et al. Wide distribution of the cysteine string proteins in Drosophila tissues revealed by targeted mutagenesis. Cell Tissue Res 294:203-17 (1998) PMID:9799436
